SynGO synapse annotation of Rpl27
Organism: Mus musculus
Type: Gene Ontology causal activity model
Rationale: 18/5/2018 Pim rule: NAS_CPLX_1 rationale: Ribosomes are present in the axonal compartment (Fig.1, RL22 used as marker protein using the RiboTag mouse line; electron and fluorescence microscopy) and protein translation is shown to occur in this compartment (PMID:27321671). RL27 is a generally accepted constituent of the ribosome. No functions of RL27 are known independent from the ribosomal complex. Inference to term "translation (GO:0006412)" occurs_in "presynapse (GO:0098793)" is trivial. C_ref CC: SynGO ID #1681 ("presynaptic ribosome") P_inf CC: SynGO ID #3161 P_inf CC additional: - Bayes et al.(2012), PMID:23071613, TableS1, prep:psd - Collins et al.(2006), PMID:16635246, consensus, prep:psd - Distler et al.(2014), PMID:25211037, Table S1, prep:synapse Complex membership: RL27 protein is a fixed member of the 60S ribosomal subunit complex. - Shown in crystal structure (PMID:28138070, see Fig.1, name: el27) - GO annotations to "structural constituent of ribosome (GO:0003735)" (ISO and IEA). Experimental description: "In-depth protein profiling of the postsynaptic density from mouse hippocampus using data-independent acquisition proteomics."
Gene products: Rpl27

Annotated activities:
1. activity of Rpl27 [PMID 25211037]
   part of: translation at presynapse [PMID 25211037]